GSTA1 (Homo sapiens): relations recorded in HumanCyc
The pairs below are inferred automatically from reactions and complexes. Any citations are for those, not for the pair itself.

GSTA1 catalyses a step that follows the step catalysed by ESD [PMID 4436331, 8431482]; ETHE1 [PMID 8431482, 19136963, 23144459]; GSR [PMID 923580, 947404, 1569062, 4448168, 6989049, 8182750 and 25 more]; GSS [PMID 6989049, 7646467, 8182750, 8203914, 8331657, 8431482 and 22 more]; HAGH [PMID 8431482]; N6AMT1 [PMID 8431482, 21193388]; TRMT112 [PMID 8431482, 21193388]; TST [PMID 8431482, 25225291].